Prodigiosin biosynthesis
KEGG reference pathway map00333
Class: Metabolism > Biosynthesis of other secondary metabolites

Prodiginines are red-pigmented natural antibiotics that are produced as secondary metabolites and have received renewed attention because of potential clinical interests. In Serratia sp. or actinomycetes such as Streptomyces coelicolor, the tripyrrole molecules of prodigiosin and undecylprodigiosin are formed by the condensation of 4-methoxy-2,2'-bipyrrole-5-carbaldehyde and either 2-methyl-3-n-amyl-pyrrole or 2-undecylpyrrole. The Serratia pig gene cluster and the Streptomyces red gene cluster responsible for these biosynthesis pathways have been identified.

Undecylprodigiosin biosynthesis, L-proline => undecylprodigiosin (module M00838)
(1) L-Proline => L-Prolyl-[pcp]. Reaction R06746: L-Proline + Peptidyl-carrier protein + ATP <=> L-Prolyl-[pcp] + AMP + Diphosphate [EC 6.2.1.53]. Catalysed by L-proline---[L-prolyl-carrier protein] ligase (pigI, redM, K21780); peptidyl carrier protein (pigG, redO, K21781).
(2) L-Prolyl-[pcp] => Pyrrole-2-carbonyl-[pcp]. Reaction R06747: L-Prolyl-[pcp] + 2 Electron-transferring flavoprotein <=> Pyrrole-2-carbonyl-[pcp] + 2 Reduced electron-transferring flavoprotein [EC 1.3.8.14]. Catalysed by L-prolyl-PCP dehydrogenase (pigA, redW, K21782).
(3) Pyrrole-2-carbonyl-[pcp] => Pyrrolyl-2-carboxyl-S-[acyl-carrier protein]. Reaction R11665: Pyrrole-2-carbonyl-[pcp] + Acyl-carrier protein <=> Pyrrolyl-2-carboxyl-S-[acyl-carrier protein] + Peptidyl-carrier protein [EC 2.3.1.-]. Catalysed by beta-ketoacyl ACP synthase (pigJ, redX, K21783).
(4) Pyrrolyl-2-carboxyl-S-[acyl-carrier protein] => 4-Hydroxy-2,2'-bipyrrole-5-methanol. Reaction R11667: Pyrrolyl-2-carboxyl-S-[acyl-carrier protein] + Malonyl-CoA + L-Serine <=> 4-Hydroxy-2,2'-bipyrrole-5-methanol + CoA + Acyl-carrier protein + 2 CO2 + H2O. Catalysed by 4-hydroxy-2,2'-bipyrrole-5-methanol synthase (pigH, redN, K21784).
(5) 4-Hydroxy-2,2'-bipyrrole-5-methanol => 4-Hydroxy-2,2'-bipyrrole-5-carbaldehyde. Reaction R11668: 4-Hydroxy-2,2'-bipyrrole-5-methanol + NADP+ <=> 4-Hydroxy-2,2'-bipyrrole-5-carbaldehyde + NADPH + H+. Catalysed by 4-hydroxy-2,2'-bipyrrole-5-methanol dehydrogenase (pigM, redV, K21785). Alternatively: Reaction R11669: 4-Hydroxy-2,2'-bipyrrole-5-methanol + NAD+ <=> 4-Hydroxy-2,2'-bipyrrole-5-carbaldehyde + NADH + H+. Catalysed by 4-hydroxy-2,2'-bipyrrole-5-methanol dehydrogenase (pigM, redV, K21785).
(6) 4-Hydroxy-2,2'-bipyrrole-5-carbaldehyde => 4-Methoxy-2,2'-bipyrrole-5-carbaldehyde. Reaction R11670: 4-Hydroxy-2,2'-bipyrrole-5-carbaldehyde + S-Adenosyl-L-methionine <=> 4-Methoxy-2,2'-bipyrrole-5-carbaldehyde + S-Adenosyl-L-homocysteine [EC 2.1.1.-]. Catalysed by 4-hydroxy-2,2'-bipyrrole-5-carbaldehyde O-methyltransferase (pigF, K21786); 4-hydroxy-2,2'-bipyrrole-5-carbaldehyde O-methyltransferase (redI, K27675).
(7) New starting compound: Dodecanoyl-[acyl-carrier protein] => Dodecanoic acid. Reaction R04014: Dodecanoyl-[acyl-carrier protein] + H2O <=> Acyl-carrier protein + Dodecanoic acid [EC 3.1.2.14, 3.1.2.21]. Catalysed by thioesterase (redJ, K21791).
(8) Dodecanoic acid => 4-Keto-2-undecylpyrroline. Reaction R11664: Dodecanoic acid + Malonyl-CoA + Glycine <=> 4-Keto-2-undecylpyrroline + 2 H2O + 2 CO2 + CoA. Catalysed by polyketide synthase (redL, K21792).
(9) 4-Keto-2-undecylpyrroline => 2-Undecylpyrrole. Reaction R11663: 4-Keto-2-undecylpyrroline + NADPH + H+ <=> 2-Undecylpyrrole + NADP+ + H2O. Catalysed by oxidoreductase (redK, K21793). Alternatively: Reaction R11666: 4-Keto-2-undecylpyrroline + NADH + H+ <=> 2-Undecylpyrrole + NAD+ + H2O. Catalysed by oxidoreductase (redK, K21793).
(10) 4-Methoxy-2,2'-bipyrrole-5-carbaldehyde + 2-Undecylpyrrole => Undecylprodigiosin. Reaction R11673: 4-Methoxy-2,2'-bipyrrole-5-carbaldehyde + 2-Undecylpyrrole + ATP <=> Undecylprodigiosin + ADP + Orthophosphate. Catalysed by prodigiosin/undecylprodigiosin synthetase (pigC, redH, K21787).

Prodigiosin biosynthesis, L-proline => prodigiosin (module M00837)
(1) L-Proline => L-Prolyl-[pcp]. Reaction R06746 (pigI, pigG), as in step 1 of module M00838.
(2) L-Prolyl-[pcp] => Pyrrole-2-carbonyl-[pcp]. Reaction R06747 (pigA), as in step 2 of module M00838.
(3) Pyrrole-2-carbonyl-[pcp] => Pyrrolyl-2-carboxyl-S-[acyl-carrier protein]. Reaction R11665 (pigJ), as in step 3 of module M00838.
(4) Pyrrolyl-2-carboxyl-S-[acyl-carrier protein] => 4-Hydroxy-2,2'-bipyrrole-5-methanol. Reaction R11667 (pigH), as in step 4 of module M00838.
(5) 4-Hydroxy-2,2'-bipyrrole-5-methanol => 4-Hydroxy-2,2'-bipyrrole-5-carbaldehyde. Reaction R11668 (pigM), as in step 5 of module M00838. Alternatively: Reaction R11669 (pigM), as in step 5 of module M00838.
(6) 4-Hydroxy-2,2'-bipyrrole-5-carbaldehyde => 4-Methoxy-2,2'-bipyrrole-5-carbaldehyde. Reaction R11670 (pigF, redI), as in step 6 of module M00838.
(7) New starting compound: trans-2-Octenal => (S)-3-Acetyloctanal. Reaction R11141: Pyruvate + trans-2-Octenal <=> (S)-3-Acetyloctanal + CO2 [EC 2.2.1.12]. Catalysed by 3-acetyloctanal synthase (pigD, K21428).
(8) (S)-3-Acetyloctanal => 2-Methyl-3-n-amyl-dihydropyrrole. Reaction R11672: (S)-3-Acetyloctanal + Amino acid <=> 2-Methyl-3-n-amyl-dihydropyrrole + 2-Oxo acid [EC 2.6.1.-]. Catalysed by 3-acetyloctanal aminotransferase (pigE, K21778).
(9) 2-Methyl-3-n-amyl-dihydropyrrole => 2-Methyl-3-n-amyl-pyrrole. Reaction R11661: 2-Methyl-3-n-amyl-dihydropyrrole + FAD <=> 2-Methyl-3-n-amyl-pyrrole + FADH2. Catalysed by 2-methyl-3-n-amyl-dihydropyrrolel dehydrogenase (pigB, K21779).
(10) 4-Methoxy-2,2'-bipyrrole-5-carbaldehyde + 2-Methyl-3-n-amyl-pyrrole => Prodigiosin. Reaction R11662: 4-Methoxy-2,2'-bipyrrole-5-carbaldehyde + 2-Methyl-3-n-amyl-pyrrole + ATP <=> Prodigiosin + ADP + Orthophosphate. Catalysed by prodigiosin/undecylprodigiosin synthetase (pigC, redH, K21787).

Further reactions
Malonyl-CoA => Dodecanoyl-[acyl-carrier protein]. Reaction R11671: Malonyl-CoA + Acetyl-CoA <=> Dodecanoyl-[acyl-carrier protein]. Catalysed by 3-oxoacyl-[acyl-carrier protein] reductase (fabG, OAR1, K00059); enoyl-[acyl-carrier protein] reductase I (fabI, K00208); [acyl-carrier-protein] S-malonyltransferase (fabD, MCAT, K00645); dodecanoy-ACP synthase (redP, K21788); dodecanoy-ACP synthase (redR, K21789); acyl carrier protein (redQ, K21790). Genes: human MCAT; budding yeast OAR1, MCT1; Arabidopsis AT1G24360, AT3G03980, AT3G04000, AT4G13180, AT5G18210, MOD1, EMB3147; E. coli fabG, fabI, fabD.

Modules
Undecylprodigiosin biosynthesis, L-proline => undecylprodigiosin (M00838)
Prodigiosin biosynthesis, L-proline => prodigiosin (M00837)

Related pathways
Arginine and proline metabolism (map00330)
Pyruvate metabolism (map00620)

References
Williamson NR et al. Biosynthesis of the red antibiotic, prodigiosin, in Serratia: identification of a novel 2-methyl-3-n-amyl-pyrrole (MAP) assembly pathway, definition of the terminal condensing enzyme, and implications for undecylprodigiosin biosynthesis in Streptomyces. Mol Microbiol 56:971-89 (2005) doi:10.1111/j.1365-2958.2005.04602.x
Cerdeno AM et al. Analysis of the prodiginine biosynthesis gene cluster of Streptomyces coelicolor A3(2): new mechanisms for chain initiation and termination in modular multienzymes. Chem Biol 8:817-29 (2001) doi:10.1016/S1074-5521(01)00054-0
Harris AK et al. The Serratia gene cluster encoding biosynthesis of the red antibiotic, prodigiosin, shows species- and strain-dependent genome context variation. Microbiology 150:3547-60 (2004) doi:10.1099/mic.0.27222-0
Williamson NR et al. The biosynthesis and regulation of bacterial prodiginines. Nat Rev Microbiol 4:887-99 (2006) doi:10.1038/nrmicro1531
PubMed ids linked to this entry: 11514230, 15528645, 15853884, 17109029
